Caption: (A) TGF-β1 regulates collagen synthesis and accumulation to maintain homeostasis under physiological conditions. This involves positive signaling pathways initiating collagen synthesis mediated by the nuclear signaling adapter protein TRAF6 via Smad2,3 and TAK1/MEK/p38, and mechanisms for collagen degradation via autophagy linked to TAK1/MEK/p38 activation. These pathways have been documented in murine and human cardiac myocytes.(B) HIV infection leads to increases in TGF-β1 levels, which may induce pathologic fibrosis. HIV induces a variety of proinflammatory cytokines which elevate TGF-β1 and, through various mechanisms, including direct binding of HIV envelope to platelet DC–SIGN, induction of IL-6 and IL-8, and induction of tissue factor, can activate platelets, leading, we hypothesize, to their release of TGF-β1. Other cells involved in this inflammatory milieu, such as monocytes, may also contribute to TGF-β release. In addition, certain circulating HIV proteins can interfere with regulation of collagen accumulation by blocking Beclin 1. Beclin 1 has been documented to promote autophagy, alone and in association with an LC3 autophagocytic vesicle, in cardiac myocytes.(C) Treatment of HIV infection with ritonavir-based ART lowers circulating levels of TGF-β1 and other proinflammatory cytokines, but concentrations are not normalized. RTV itself may also be able to activate platelets, an effect thus far shown only for abacavir. In addition, the activity of TGF-β1 may be enhanced by RTV-mediated facilitation of TRAF6 activity through specific inhibition of immunoproteasome function, with resultant suppression of TRAF6 degradation. This could lead to increased collagen accumulation mediated through the TAK1/MKK3/p38 pathway. The role of autophagy in terms of overall collagen accumulation in this system is unknown. Its potential facilitation, via suppression of HIV proteins which block Beclin 1, and the contribution of TRAF6 mediated potentiation of TAK1/MEK/p38-associated autophagy, awaits further investigation.(D) Points of possible intervention to mitigate HIV/RTV-induced cardiac fibrosis. Carbon monoxide (CO) has been shown to have a dual role in many cell types, blocking production of TGF-β1 and other inflammatory cytokines as well as facilitating Beclin 1 activity, thereby promoting autophagy-mediated collagen degradation. We hypothesize that all of these CO-related mechanisms interact to mitigate TGF-β related cardiac fibrosis.
Paper: Transforming Growth Factor-β1-mediated cardiac fibrosis: Potential role in HIV and HIV/ART-linked cardiovascular disease. Jasimuddin AHAMED, et al. AIDS. ;30(4):535-542. PMC4738098, F1
Pathway figure: TGFB1 regulates collagen synthesis and accumulation to maintain homeostasis under physiological conditions
